Organism: Shewanella sp. (strain ANA-3)

Sub-pathway: glycine from L-serine
Step 1 of 1: Serine hydroxymethyltransferase, gene glyA (Shewana3_1094), UniProt A0KU60, EC 2.1.2.1
  (6R)-5,10-methylene-5,6,7,8-tetrahydrofolate + glycine + H2O = (6S)-5,6,7,8-tetrahydrofolate + L-serine [RHEA:15481]
  Cofactors: pyridoxal 5'-phosphate
  Location: Cytoplasm
  Function: Catalyzes the reversible interconversion of serine and glycine with tetrahydrofolate (THF) serving as the one-carbon carrier. This reaction serves as the major source of one-carbon groups required for the biosynthesis of purines, thymidylate, methionine, and other important biomolecules. Also exhibits THF-independent aldolase activity toward beta-hydroxyamino acids, producing glycine and aldehydes, via a retro-aldol mechanism.
  Evidence for the pathway: by sequence model

Pathway: glycine biosynthesis (amino-acid biosynthesis) in Shewanella sp. (strain ANA-3).
